Ortholog: phthalate 4,5-cis-dihydrodiol dehydrogenase
KEGG ortholog K18067
Symbol: pht4
EC: 1.3.1.64

## Reactions catalysed
  cis-4,5-Dihydroxycyclohexa-1(6),2-diene-1,2-dicarboxylate + NAD+ <=> 4,5-Dihydroxyphthalate + NADH + H+ (R05275)

## Pathways
  Polycyclic aromatic hydrocarbon degradation (map00624)
  Metabolic pathways (map01100)
  Microbial metabolism in diverse environments (map01120)
  Degradation of aromatic compounds (map01220)

## Modules
  Phthalate degradation, phthalate => protocatechuate (M00623)

## Functional classification
  Enzymes > 1. Oxidoreductases > 1.3  Acting on the CH-CH group of donors > 1.3.1  With NAD+ or NADP+ as acceptor > 1.3.1.64  phthalate 4,5-cis-dihydrodiol dehydrogenase
  Dioxygenases [br01602.html] > Dioxygenases in aromatic ring cleavage

## Cross-references
  GO: 0018517

## References
  Nomura Y et al. Genes in PHT plasmid encoding the initial degradation pathway of phthalate in Pseudomonas putida. J Ferment Bioeng 74:333-344 (1992) doi:10.1016/0922-338X(92)90028-S
